nutlin 3 (part 5 of 5)
Homo sapiens, Comparative Toxicogenomics Database, MeSH C482205

- [Dactinomycin co-treated with nutlin 3] results in increased expression of SLAMF7 mRNA (PMID 38460933)
- [Dactinomycin co-treated with nutlin 3] results in increased secretion of SLC12A2 protein (PMID 38460933)
- [Dactinomycin co-treated with nutlin 3] results in increased expression of SLC25A15 mRNA (PMID 38460933)
- [Dactinomycin co-treated with nutlin 3] results in increased expression of SLC25A45 mRNA (PMID 38460933)
- [Dactinomycin co-treated with nutlin 3] results in increased secretion of SLC25A5 protein (PMID 38460933)
- [Dactinomycin co-treated with nutlin 3] results in increased secretion of SLC27A2 protein (PMID 38460933)
- [Dactinomycin co-treated with nutlin 3] results in increased expression of SLC2A5 mRNA (PMID 38460933)
- [Dactinomycin co-treated with nutlin 3] results in increased expression of SLC30A1 protein (PMID 38460933)
- [Dactinomycin co-treated with nutlin 3] results in increased expression of SLC35D1 mRNA (PMID 38460933)
- [Dactinomycin co-treated with nutlin 3] results in increased expression of SLC45A4 mRNA (PMID 38460933)
- [Dactinomycin co-treated with nutlin 3] results in increased expression of SLC4A11 mRNA (PMID 38460933)
- [Dactinomycin co-treated with nutlin 3] results in increased expression of SLC4A8 mRNA (PMID 38460933)
- [Dactinomycin co-treated with nutlin 3] results in increased expression of SLC52A1 mRNA (PMID 38460933)
- [Dactinomycin co-treated with nutlin 3] results in increased expression of SLC52A2 mRNA (PMID 38460933)
- [Dactinomycin co-treated with nutlin 3] results in increased expression of SLC6A8 mRNA (PMID 38460933)
- [Dactinomycin co-treated with nutlin 3] results in increased expression of and results in increased secretion of SLC9A3R1 protein (PMID 38460933)
- [Dactinomycin co-treated with nutlin 3] results in increased expression of SLC9A3R1 mRNA (PMID 38460933)
- [Dactinomycin co-treated with nutlin 3] results in increased expression of SLFN5 mRNA (PMID 38460933)
- [Dactinomycin co-treated with nutlin 3] results in increased expression of SMPDL3B mRNA (PMID 38460933)
- [Dactinomycin co-treated with nutlin 3] results in increased secretion of SMS protein (PMID 38460933)
- [Dactinomycin co-treated with nutlin 3] results in increased expression of SMTNL2 mRNA (PMID 38460933)
- [Dactinomycin co-treated with nutlin 3] results in increased secretion of SMU1 protein (PMID 38460933)
- [Dactinomycin co-treated with nutlin 3] results in increased expression of SNAI2 mRNA (PMID 38460933)
- [Dactinomycin co-treated with nutlin 3] results in increased expression of SNAI3 mRNA (PMID 38460933)
- [Dactinomycin co-treated with nutlin 3] results in increased expression of SNCB mRNA (PMID 38460933)
- [Dactinomycin co-treated with nutlin 3] results in increased expression of SNN mRNA (PMID 38460933)
- [Dactinomycin co-treated with nutlin 3] results in increased secretion of SNRNP200 protein (PMID 38460933)
- [Dactinomycin co-treated with nutlin 3] results in increased secretion of SNRPB protein (PMID 38460933)
- [Dactinomycin co-treated with nutlin 3] results in increased secretion of SNRPD2 protein (PMID 38460933)
- [Dactinomycin co-treated with nutlin 3] results in increased secretion of SNRPD3 protein (PMID 38460933)
- [Dactinomycin co-treated with nutlin 3] results in increased secretion of SNX1 protein (PMID 38460933)
- [Dactinomycin co-treated with nutlin 3] results in increased expression of and results in increased secretion of SNX2 protein (PMID 38460933)
- [Dactinomycin co-treated with nutlin 3] results in increased expression of SNX22 mRNA (PMID 38460933)
- [Dactinomycin co-treated with nutlin 3] results in increased expression of SOCS1 mRNA (PMID 38460933)
- [Dactinomycin co-treated with nutlin 3] results in increased expression of SOWAHD mRNA (PMID 38460933)
- [Dactinomycin co-treated with nutlin 3] results in increased expression of SPATA18 mRNA (PMID 38460933)
- [Dactinomycin co-treated with nutlin 3] results in increased expression of SPINT1 mRNA (PMID 38460933)
- [Dactinomycin co-treated with nutlin 3] results in increased secretion of SPR protein (PMID 38460933)
- [Dactinomycin co-treated with nutlin 3] results in increased expression of SPRY1 mRNA (PMID 38460933)
- [Dactinomycin co-treated with nutlin 3] results in increased secretion of SRM protein (PMID 38460933)
- [Dactinomycin co-treated with nutlin 3] results in increased expression of SRPX mRNA (PMID 38460933)
- [Dactinomycin co-treated with nutlin 3] results in increased secretion of SRRM2 protein (PMID 38460933)
- [Dactinomycin co-treated with nutlin 3] results in increased secretion of SRRT protein (PMID 38460933)
- [Dactinomycin co-treated with nutlin 3] results in increased secretion of SRSF11 protein (PMID 38460933)
- [Dactinomycin co-treated with nutlin 3] results in increased secretion of ST13 protein (PMID 38460933)
- [Dactinomycin co-treated with nutlin 3] results in increased expression of ST6GALNAC6 mRNA (PMID 38460933)
- [Dactinomycin co-treated with nutlin 3] results in increased expression of STAT5A mRNA (PMID 38460933)
- [Dactinomycin co-treated with nutlin 3] results in increased expression of STC1 mRNA (PMID 38460933)
- [Dactinomycin co-treated with nutlin 3] results in increased secretion of SUB1 protein (PMID 38460933)
- [Dactinomycin co-treated with nutlin 3] results in increased secretion of SULT1A4 protein (PMID 38460933)
- [Dactinomycin co-treated with nutlin 3] results in increased secretion of SUMO1 protein (PMID 38460933)
- [Dactinomycin co-treated with nutlin 3] results in increased secretion of SUPT5H protein (PMID 38460933)
- [Dactinomycin co-treated with nutlin 3] results in increased expression of SYK mRNA (PMID 38460933)
- [Dactinomycin co-treated with nutlin 3] results in increased expression of SYNPO2 mRNA (PMID 38460933)
- [Dactinomycin co-treated with nutlin 3] results in increased secretion of SYPL1 protein (PMID 38460933)
- [Dactinomycin co-treated with nutlin 3] results in increased expression of SYT8 mRNA (PMID 38460933)
- [Dactinomycin co-treated with nutlin 3] results in increased expression of SYTL1 mRNA (PMID 38460933)
- [Dactinomycin co-treated with nutlin 3] results in increased secretion of TACC1 protein (PMID 38460933)
- [Dactinomycin co-treated with nutlin 3] results in increased secretion of TALDO1 protein (PMID 38460933)
- [Dactinomycin co-treated with nutlin 3] results in increased expression of TAP1 mRNA (PMID 38460933)
- [Dactinomycin co-treated with nutlin 3] results in increased expression of TASP1 mRNA (PMID 38460933)
- [Dactinomycin co-treated with nutlin 3] results in increased secretion of TAX1BP3 protein (PMID 38460933)
- [Dactinomycin co-treated with nutlin 3] results in increased secretion of TBC1D10B protein (PMID 38460933)
- [Dactinomycin co-treated with nutlin 3] results in increased expression of TBXA2R mRNA (PMID 38460933)
- [Dactinomycin co-treated with nutlin 3] results in increased expression of TCEA3 mRNA (PMID 38460933)
- [Dactinomycin co-treated with nutlin 3] results in increased secretion of TCERG1 protein (PMID 38460933)
- [Dactinomycin co-treated with nutlin 3] results in increased expression of TEAD3 mRNA (PMID 38460933)
- [Dactinomycin co-treated with nutlin 3] results in increased expression of TEF mRNA (PMID 38460933)
- [Dactinomycin co-treated with nutlin 3] results in increased secretion of TERF2IP protein (PMID 38460933)
- [Dactinomycin co-treated with nutlin 3] results in increased expression of TGFBR1 mRNA (PMID 38460933)
- [Dactinomycin co-treated with nutlin 3] results in increased expression of THBS1 protein (PMID 38460933)
- [Dactinomycin co-treated with nutlin 3] results in increased expression of THSD1 mRNA (PMID 38460933)
- [Dactinomycin co-treated with nutlin 3] results in increased secretion of TIAL1 protein (PMID 38460933)
- [Dactinomycin co-treated with nutlin 3] results in increased expression of TIGAR protein (PMID 38460933)
- [Dactinomycin co-treated with nutlin 3] results in increased expression of TINCR mRNA (PMID 38460933)
- [Dactinomycin co-treated with nutlin 3] results in increased expression of TLE6 mRNA (PMID 38460933)
- [Dactinomycin co-treated with nutlin 3] results in increased secretion of TLN1 protein (PMID 38460933)
- [Dactinomycin co-treated with nutlin 3] results in increased expression of TLR2 mRNA (PMID 38460933)
- [Dactinomycin co-treated with nutlin 3] results in increased expression of TLR3 mRNA (PMID 38460933)
- [Dactinomycin co-treated with nutlin 3] results in increased secretion of TMA16 protein (PMID 38460933)
- [Dactinomycin co-treated with nutlin 3] results in increased expression of TMEM106B protein (PMID 38460933)
- [Dactinomycin co-treated with nutlin 3] results in increased expression of TMEM150A mRNA (PMID 38460933)
- [Dactinomycin co-treated with nutlin 3] results in increased expression of TMEM151A mRNA (PMID 38460933)
- [Dactinomycin co-treated with nutlin 3] results in increased expression of TMEM173 mRNA (PMID 38460933)
- [Dactinomycin co-treated with nutlin 3] results in increased expression of TMEM243 mRNA (PMID 38460933)
- [Dactinomycin co-treated with nutlin 3] results in increased expression of TMEM255A mRNA (PMID 38460933)
- [Dactinomycin co-treated with nutlin 3] results in increased expression of TMEM27 mRNA (PMID 38460933)
- [Dactinomycin co-treated with nutlin 3] results in increased expression of TMEM40 mRNA (PMID 38460933)
- [Dactinomycin co-treated with nutlin 3] results in increased expression of TMEM52 mRNA (PMID 38460933)
- [Dactinomycin co-treated with nutlin 3] results in increased expression of TMEM63B mRNA (PMID 38460933)
- [Dactinomycin co-treated with nutlin 3] results in increased expression of TMOD2 mRNA (PMID 38460933)
- [Dactinomycin co-treated with nutlin 3] results in increased secretion of TMPO protein (PMID 38460933)
- [Dactinomycin co-treated with nutlin 3] results in increased expression of TNFRSF10C mRNA (PMID 38460933)
- [Dactinomycin co-treated with nutlin 3] results in increased expression of TNFRSF14 mRNA (PMID 38460933)
- [Dactinomycin co-treated with nutlin 3] results in increased expression of TNK1 mRNA (PMID 38460933)
- [Dactinomycin co-treated with nutlin 3] results in increased secretion of TOR1AIP1 protein (PMID 38460933)
- [Dactinomycin co-treated with nutlin 3] results in increased expression of and results in increased secretion of TP53 protein (PMID 38460933)
- nutlin 3 inhibits the reaction [[Ascorbic Acid co-treated with Zinc Acetate co-treated with motexafin gadolinium] results in decreased expression of TP53 protein] (PMID 20530418)
- nutlin 3 inhibits the reaction [Camptothecin results in increased expression of TP53 protein] (PMID 24726431)
- nutlin 3 promotes the reaction [Cisplatin results in increased expression of TP53 mRNA] (PMID 21109480)
- nutlin 3 promotes the reaction [Cisplatin results in increased expression of TP53 protein] (PMID 21624110)
- nutlin 3 promotes the reaction [Cisplatin results in increased localization of TP53 protein] (PMID 21109480)
- nutlin 3 promotes the reaction [Doxorubicin results in increased expression of TP53 protein] (PMID 21624110)
- nutlin 3 promotes the reaction [Methotrexate results in increased expression of TP53 protein] (PMID 21624110)
- nutlin 3 results in increased expression of and affects the localization of TP53 protein (PMID 16014563)
- nutlin 3 results in increased expression of and results in increased localization of and results in increased activity of TP53 protein (PMID 21109480)
- nutlin 3 results in increased expression of and results in increased phosphorylation of TP53 protein (PMID 16439677)
- [nutlin 3 results in increased stability of TP53 protein] which results in increased susceptibility to Cisplatin (PMID 21205074)
- [nutlin 3 results in increased stability of TP53 protein] which results in increased susceptibility to Fluorouracil (PMID 21205074)
- nutlin 3 results in increased susceptibility to [1-nitropyrene results in increased expression of TP53 protein] (PMID 22044530)
- nutlin 3 results in increased susceptibility to [1-nitropyrene results in increased expression of TP53 protein modified form] (PMID 22044530)
- Tetrachlorodibenzodioxin results in decreased susceptibility to [nutlin 3 results in increased susceptibility to [1-nitropyrene results in increased expression of TP53 protein]] (PMID 22044530)
- Tetrachlorodibenzodioxin results in decreased susceptibility to [nutlin 3 results in increased susceptibility to [1-nitropyrene results in increased expression of TP53 protein modified form]] (PMID 22044530)
- TP53 results in increased susceptibility to nutlin 3 (PMID 21624110)
- [Dactinomycin co-treated with nutlin 3] results in increased expression of TP53I11 mRNA (PMID 38460933)
- [Dactinomycin co-treated with nutlin 3] results in increased expression of and results in increased secretion of TP53I3 protein (PMID 38460933)
- [Dactinomycin co-treated with nutlin 3] results in increased expression of TP53I3 mRNA (PMID 38460933)
- [Dactinomycin co-treated with nutlin 3] results in increased expression of TP53INP1 mRNA (PMID 38460933)
- [Dactinomycin co-treated with nutlin 3] results in increased expression of TP53INP2 mRNA (PMID 38460933)
- [Dactinomycin co-treated with nutlin 3] results in increased expression of TP53TG1 mRNA (PMID 38460933)
- [Dactinomycin co-treated with nutlin 3] results in increased secretion of TPD52 protein (PMID 38460933)
- [Dactinomycin co-treated with nutlin 3] results in increased secretion of TPT1 protein (PMID 38460933)
- [Dactinomycin co-treated with nutlin 3] results in increased expression of TRAK1 mRNA (PMID 38460933)
- [Dactinomycin co-treated with nutlin 3] results in increased expression of TRANK1 mRNA (PMID 38460933)
- [Dactinomycin co-treated with nutlin 3] results in increased secretion of TRAP1 protein (PMID 38460933)
- [Dactinomycin co-treated with nutlin 3] results in increased expression of TREM2 mRNA (PMID 38460933)
- [Dactinomycin co-treated with nutlin 3] results in increased expression of TRIM22 mRNA (PMID 38460933)
- [Dactinomycin co-treated with nutlin 3] results in increased expression of TRIM29 mRNA (PMID 38460933)
- [Dactinomycin co-treated with nutlin 3] results in increased expression of TRIM3 mRNA (PMID 38460933)
- [Dactinomycin co-treated with nutlin 3] results in increased secretion of TRIM3 protein (PMID 38460933)
- [Dactinomycin co-treated with nutlin 3] results in increased expression of TRIM31 mRNA (PMID 38460933)
- [Dactinomycin co-treated with nutlin 3] results in increased expression of TRIM67 mRNA (PMID 38460933)
- [Dactinomycin co-treated with nutlin 3] results in increased expression of TRIM8 mRNA (PMID 38460933)
- [Dactinomycin co-treated with nutlin 3] results in increased expression of TRO mRNA (PMID 38460933)
- [Dactinomycin co-treated with nutlin 3] results in increased expression of TSPAN10 mRNA (PMID 38460933)
- [Dactinomycin co-treated with nutlin 3] results in increased expression of TSPAN12 mRNA (PMID 38460933)
- [Dactinomycin co-treated with nutlin 3] results in increased secretion of TST protein (PMID 38460933)
- [Dactinomycin co-treated with nutlin 3] results in increased expression of TTC40 mRNA (PMID 38460933)
- [Dactinomycin co-treated with nutlin 3] results in increased expression of TTYH2 mRNA (PMID 38460933)
- [Dactinomycin co-treated with nutlin 3] results in increased secretion of TUBA4A protein (PMID 38460933)
- [Dactinomycin co-treated with nutlin 3] results in increased secretion of TUBB2B protein (PMID 38460933)
- [Dactinomycin co-treated with nutlin 3] results in increased secretion of TUBB3 protein (PMID 38460933)
- [Dactinomycin co-treated with nutlin 3] results in increased secretion of TUBB6 protein (PMID 38460933)
- [Dactinomycin co-treated with nutlin 3] results in increased secretion of TUBB8 protein (PMID 38460933)
- [Dactinomycin co-treated with nutlin 3] results in increased secretion of TUBG1 protein (PMID 38460933)
- [Dactinomycin co-treated with nutlin 3] results in increased secretion of TUFM protein (PMID 38460933)
- [Dactinomycin co-treated with nutlin 3] results in increased expression of TUSC1 mRNA (PMID 38460933)
- [Dactinomycin co-treated with nutlin 3] results in increased secretion of TXN protein (PMID 38460933)
- [Dactinomycin co-treated with nutlin 3] results in increased secretion of TXNDC17 protein (PMID 38460933)
- [Dactinomycin co-treated with nutlin 3] results in increased secretion of TXNL1 protein (PMID 38460933)
- [Dactinomycin co-treated with nutlin 3] results in increased expression of TYROBP mRNA (PMID 38460933)
- [Dactinomycin co-treated with nutlin 3] results in increased expression of TYSND1 mRNA (PMID 38460933)
- [Dactinomycin co-treated with nutlin 3] results in increased secretion of U2AF2 protein (PMID 38460933)
- [Dactinomycin co-treated with nutlin 3] results in increased expression of UAP1L1 mRNA (PMID 38460933)
- [Dactinomycin co-treated with nutlin 3] results in increased secretion of UBA1 protein (PMID 38460933)
- [Dactinomycin co-treated with nutlin 3] results in increased secretion of UBAP2 protein (PMID 38460933)
- [Dactinomycin co-treated with nutlin 3] results in increased secretion of UBE2I protein (PMID 38460933)
- [Dactinomycin co-treated with nutlin 3] results in increased secretion of UBE2L3 protein (PMID 38460933)
- [Dactinomycin co-treated with nutlin 3] results in increased secretion of UBE2M protein (PMID 38460933)
- [Dactinomycin co-treated with nutlin 3] results in increased secretion of UBE2Z protein (PMID 38460933)
- [Dactinomycin co-treated with nutlin 3] results in increased secretion of UBQLN2 protein (PMID 38460933)
- [Dactinomycin co-treated with nutlin 3] results in increased secretion of UBQLN4 protein (PMID 38460933)
- [Dactinomycin co-treated with nutlin 3] results in increased secretion of UFM1 protein (PMID 38460933)
- [Dactinomycin co-treated with nutlin 3] results in increased secretion of UGDH protein (PMID 38460933)
- [Dactinomycin co-treated with nutlin 3] results in increased expression of ULBP2 mRNA (PMID 38460933)
- [Dactinomycin co-treated with nutlin 3] results in increased secretion of ULBP2 protein (PMID 38460933)
- [Dactinomycin co-treated with nutlin 3] results in increased expression of UMODL1 mRNA (PMID 38460933)
- [Dactinomycin co-treated with nutlin 3] results in increased secretion of UNC45A protein (PMID 38460933)
- [Dactinomycin co-treated with nutlin 3] results in increased secretion of URI1 protein (PMID 38460933)
- [Dactinomycin co-treated with nutlin 3] results in increased expression of USH1C mRNA (PMID 38460933)
- [Dactinomycin co-treated with nutlin 3] results in increased expression of USH1G mRNA (PMID 38460933)
- [Dactinomycin co-treated with nutlin 3] results in increased secretion of USP5 protein (PMID 38460933)
- [Dactinomycin co-treated with nutlin 3] results in increased expression of VAMP8 mRNA (PMID 38460933)
- [Dactinomycin co-treated with nutlin 3] results in increased expression of VANGL2 mRNA (PMID 38460933)
- [Dactinomycin co-treated with nutlin 3] results in increased secretion of VAT1 protein (PMID 38460933)
- [Dactinomycin co-treated with nutlin 3] results in increased secretion of VDAC3 protein (PMID 38460933)
- [Dactinomycin co-treated with nutlin 3] results in increased expression of VMO1 mRNA (PMID 38460933)
- [Dactinomycin co-treated with nutlin 3] results in increased secretion of VPS26A protein (PMID 38460933)
- [Dactinomycin co-treated with nutlin 3] results in increased secretion of VPS29 protein (PMID 38460933)
- [Dactinomycin co-treated with nutlin 3] results in increased secretion of VPS35 protein (PMID 38460933)
- [Dactinomycin co-treated with nutlin 3] results in increased secretion of VPS37A protein (PMID 38460933)
- [Dactinomycin co-treated with nutlin 3] results in increased expression of VPS37D mRNA (PMID 38460933)
- [Dactinomycin co-treated with nutlin 3] results in increased secretion of VPS4A protein (PMID 38460933)
- [Dactinomycin co-treated with nutlin 3] results in increased expression of VSIG1 mRNA (PMID 38460933)
- [Dactinomycin co-treated with nutlin 3] results in increased expression of VWA7 mRNA (PMID 38460933)
- [Dactinomycin co-treated with nutlin 3] results in increased secretion of WARS1 protein (PMID 38460933)
- [Dactinomycin co-treated with nutlin 3] results in increased secretion of WBP2 protein (PMID 38460933)
- [Dactinomycin co-treated with nutlin 3] results in increased expression of WDFY4 mRNA (PMID 38460933)
- [Dactinomycin co-treated with nutlin 3] results in increased secretion of WDR61 protein (PMID 38460933)
- [Dactinomycin co-treated with nutlin 3] results in increased expression of WDR63 mRNA (PMID 38460933)
- [Dactinomycin co-treated with nutlin 3] results in increased secretion of WDR77 protein (PMID 38460933)
- [Dactinomycin co-treated with nutlin 3] results in increased expression of WFDC2 mRNA (PMID 38460933)
- [Dactinomycin co-treated with nutlin 3] results in increased expression of WFDC5 mRNA (PMID 38460933)
- [Dactinomycin co-treated with nutlin 3] results in increased expression of WNT4 mRNA (PMID 38460933)
- [Dactinomycin co-treated with nutlin 3] results in increased expression of WNT9A mRNA (PMID 38460933)
- [Dactinomycin co-treated with nutlin 3] results in increased secretion of XPO7 protein (PMID 38460933)
- [Dactinomycin co-treated with nutlin 3] results in increased secretion of XPOT protein (PMID 38460933)
- [Dactinomycin co-treated with nutlin 3] results in increased expression of YPEL3 mRNA (PMID 38460933)
- [Dactinomycin co-treated with nutlin 3] results in increased secretion of YTHDF3 protein (PMID 38460933)
- [Dactinomycin co-treated with nutlin 3] results in increased secretion of YWHAH protein (PMID 38460933)
- [Dactinomycin co-treated with nutlin 3] results in increased secretion of ZC3HAV1 protein (PMID 38460933)
- [Dactinomycin co-treated with nutlin 3] results in increased expression of ZDHHC22 mRNA (PMID 38460933)
- [Dactinomycin co-treated with nutlin 3] results in increased expression of ZFP90 mRNA (PMID 38460933)
- [Dactinomycin co-treated with nutlin 3] results in increased expression of ZFP92 mRNA (PMID 38460933)
- [Dactinomycin co-treated with nutlin 3] results in increased expression of ZFYVE1 mRNA (PMID 38460933)
- [Dactinomycin co-treated with nutlin 3] results in increased expression of ZG16B mRNA (PMID 38460933)
- [Dactinomycin co-treated with nutlin 3] results in increased expression of ZMAT3 mRNA (PMID 38460933)
- [Dactinomycin co-treated with nutlin 3] results in increased secretion of ZNF207 protein (PMID 38460933)
- [Dactinomycin co-treated with nutlin 3] results in increased expression of ZNF239 mRNA (PMID 38460933)
- [Dactinomycin co-treated with nutlin 3] results in increased expression of ZNF30 mRNA (PMID 38460933)
- [Dactinomycin co-treated with nutlin 3] results in increased expression of ZNF385A mRNA (PMID 38460933)
- [Dactinomycin co-treated with nutlin 3] results in increased expression of ZNF398 mRNA (PMID 38460933)
- [Dactinomycin co-treated with nutlin 3] results in increased expression of ZNF425 mRNA (PMID 38460933)
- [Dactinomycin co-treated with nutlin 3] results in increased secretion of ZNF787 protein (PMID 38460933)
- [Dactinomycin co-treated with nutlin 3] results in increased expression of ZNF79 mRNA (PMID 38460933)
- [Dactinomycin co-treated with nutlin 3] results in increased expression of ZNF860 mRNA (PMID 38460933)
- [Dactinomycin co-treated with nutlin 3] results in increased secretion of ZPR1 protein (PMID 38460933)

Effects on cell and tissue processes:
- Arsenic Trioxide promotes the reaction [nutlin 3 results in increased apoptotic process], in Hep G2 Cells (PMID 24884809)
- Arsenic Trioxide promotes the reaction [nutlin 3 results in increased apoptotic process], in Hepatocytes, Cell Line, Tumor (PMID 24884809)
- Chlorambucil promotes the reaction [nutlin 3 results in increased apoptotic process], in B-Lymphocytes, Tumor Cells, Cultured (PMID 16439677)
- fludarabine promotes the reaction [nutlin 3 results in increased apoptotic process], in B-Lymphocytes, Tumor Cells, Cultured (PMID 16439677)
- [Gemcitabine co-treated with nutlin 3] results in increased apoptotic process, in Gallbladder, Cell Line, Tumor (PMID 20422343)
- [nutlin 3 co-treated with Bortezomib] results in increased apoptotic process, in Lymphocytes, Cell Line, Tumor (PMID 20850924)
- nutlin 3 promotes the reaction [Arsenic Trioxide results in increased apoptotic process], in Hep G2 Cells (PMID 24884809)
- nutlin 3 promotes the reaction [Arsenic Trioxide results in increased apoptotic process], in Hepatocytes, Cell Line, Tumor (PMID 24884809)
- nutlin 3 promotes the reaction [Arsenic Trioxide results in increased apoptotic process], in K562 Cells (PMID 29944906)
- nutlin 3 promotes the reaction [Arsenic Trioxide results in increased apoptotic process], in Blood, Cell Line, Tumor (PMID 29944906)
- nutlin 3 promotes the reaction [Cisplatin results in increased apoptotic process], in K562 Cells (PMID 29944906)
- nutlin 3 promotes the reaction [Cisplatin results in increased apoptotic process], in Blood, Cell Line, Tumor (PMID 29944906)
- nutlin 3 results in increased apoptotic process, in Gallbladder, Cell Line, Tumor (PMID 20422343)
- nutlin 3 results in increased apoptotic process, in B-Lymphocytes, Tumor Cells, Cultured (PMID 16439677)
- nutlin 3 results in increased apoptotic process, in Hep G2 Cells (PMID 24884809)
- nutlin 3 results in increased apoptotic process, in Hepatocytes, Cell Line, Tumor (PMID 24884809)
- TP73 inhibits the reaction [[Gemcitabine co-treated with nutlin 3] results in increased apoptotic process], in Gallbladder, Cell Line, Tumor (PMID 20422343)
- TP73 inhibits the reaction [nutlin 3 results in increased apoptotic process], in Gallbladder, Cell Line, Tumor (PMID 20422343)
- [nutlin 3 co-treated with Bortezomib] results in decreased cell cycle, in Lymphocytes, Cell Line, Tumor (PMID 20850924)
- [ABT-737 results in increased susceptibility to nutlin 3] which results in increased cell death, in Lymphocytes, Tumor Cells, Cultured (PMID 20038611)
- nutlin 3 results in increased cell death, in B-Lymphocytes, Tumor Cells, Cultured (PMID 16439677)
- nutlin 3 inhibits the reaction [Arsenic Trioxide results in decreased cell population proliferation], in Hepatocytes, Cell Line, Tumor (PMID 24884809)
- nutlin 3 inhibits the reaction [cupric oxide analog results in decreased cell population proliferation], in Keratinocytes, Cell Line (PMID 25336953)
- nutlin 3 inhibits the reaction [Particulate Matter results in decreased cell population proliferation], in Keratinocytes, Cell Line (PMID 25336953)
- nutlin 3 promotes the reaction [Arsenic Trioxide results in decreased cell population proliferation], in Hep G2 Cells (PMID 24884809)
- nutlin 3 promotes the reaction [Gemcitabine results in decreased cell population proliferation], in Gallbladder, Cell Line, Tumor (PMID 20422343)
- nutlin 3 promotes the reaction [(+)-JQ1 compound results in decreased cell population proliferation], in Blood, Cell Line, Tumor (PMID 24403256)
- nutlin 3 results in decreased cell population proliferation, in Gallbladder, Cell Line, Tumor (PMID 20422343)
- nutlin 3 results in decreased cellular metabolic process, in HCT116 Cells (PMID 33974899)
- nutlin 3 results in increased cellular senescence, in Cell Line, Tumor (PMID 21212465)
- nutlin 3 results in increased cellular senescence, in Mammary Glands, Human, Cell Line, Tumor (PMID 21212465)
- Sirolimus inhibits the reaction [nutlin 3 results in increased cellular senescence], in Mammary Glands, Human, Cell Line, Tumor (PMID 21212465)
- nutlin 3 promotes the reaction [Doxorubicin results in increased negative regulation of cell migration], in Urinary Bladder, Cell Line, Tumor (PMID 35213076)
- nutlin 3 promotes the reaction [Doxorubicin results in increased negative regulation of cell population proliferation], in Urinary Bladder, Cell Line, Tumor (PMID 35213076)
- nutlin 3 inhibits the reaction [sodium arsenite results in increased positive regulation of protein export from nucleus], in Keratinocytes, Cell Line, Transformed (PMID 28785074)
- nutlin 3 inhibits the reaction [[sodium arsenite results in increased positive regulation of protein export from nucleus] which affects the localization of TP53 protein], in Keratinocytes, Cell Line, Transformed (PMID 28785074)
- nutlin 3 affects regulation of mitochondrial membrane potential, in B-Lymphocytes, Tumor Cells, Cultured (PMID 16439677)
